Arg/N-end rule pathway (eukaryotic)
Source: HumanCyc, through Pathway Commons. Organism: Homo sapiens.
Genes (7): APEH, METAP1, METAP2, NAA20, NAA25, NTAN1, NTAQ1
Small molecules (5): L-methionine zwitterion; N-acetyl-L-methionine(1-); acetyl-CoA(4-); ammonium; coenzyme A(4-)
The pairs below are inferred automatically from reactions and complexes. Any citations are for those, not for the pair itself.

Binary relations derived from the pathway's reactions:
APEH catalyses a step that precedes the step catalysed by NTAN1 [PMID 10719179, 21375249]; NTAQ1 [PMID 10719179, 19560421].
Each of NAA20, NAA25 catalyses a step that precedes the step catalysed by APEH [PMID 10719179, 18570629].
acetyl-CoA(4-) is consumed under control of NAA20, NAA25 [PMID 18570629].
acetyl-CoA(4-) is used to produce coenzyme A(4-) [PMID 34392, 676035, 1121274, 1127438, 1339386, 1358203 and 233 more].
APEH controls production of N-acetyl-L-methionine(1-) [PMID 10719179].
METAP1 controls production of L-methionine zwitterion [PMID 7644482, 16274222, 17114291, 17636946].
METAP2 controls production of L-methionine zwitterion [PMID 7644482, 8858118, 16274222, 17114291, 17636946].
Each of NAA20, NAA25 controls production of coenzyme A(4-) [PMID 18570629].
NTAN1 controls production of ammonium [PMID 21375249].
NTAQ1 controls production of ammonium [PMID 19560421].
Found in complexes with one another: NAA20, NAA25 [PMID 14681455, 18570629, 22814378, 30054468].